Participants:
- prostaglandin G1 [prostaglandin G1(1−)]: CHEBI:133084; formula C20H33O6, charge -1; SMILES CCCCC[C@@H](/C=C/[C@@H]1[C@@H](CCCCCCC(=O)[O-])[C@@H]2C[C@H]1OO2)OO
- AH2 [hydrogen donor]: CHEBI:17499; formula H2R, charge 0; SMILES [H]*[H]
- prostaglandin H1 [prostaglandin H1(1−)]: CHEBI:90793; formula C20H33O5, charge -1; SMILES CCCCC[C@H](O)/C=C/[C@@H]1[C@@H](CCCCCCC(=O)[O-])[C@@H]2C[C@H]1OO2
- A [hydrogen acceptor]: CHEBI:13193; formula R, charge 0; SMILES *
- H2O [water]: CHEBI:15377; formula H2O, charge 0; SMILES O
Reaction SMILES (left to right): CCCCC[C@@H](/C=C/[C@@H]1[C@@H](CCCCCCC(=O)[O-])[C@@H]2C[C@H]1OO2)OO.[H]*[H]>>CCCCC[C@H](O)/C=C/[C@@H]1[C@@H](CCCCCCC(=O)[O-])[C@@H]2C[C@H]1OO2.*.[H]O[H]
Status: approved, chemically balanced.

Enzymes curated in Swiss-Prot (9 proteins, 9 organisms):
- Homo sapiens (Human): PTGS2, Prostaglandin G/H synthase 2 (P35354; physiological direction left-to-right; experimental; PMID:11939906)
- Bos taurus (Bovine): PTGS2, Prostaglandin G/H synthase 2 (O62698; physiological direction left-to-right; by similarity)
- Cavia porcellus (Guinea pig): PTGS2, Prostaglandin G/H synthase 2 (P70682; physiological direction left-to-right; by similarity)
- Equus caballus (Horse): PTGS2, Prostaglandin G/H synthase 2 (O19183; physiological direction left-to-right; by similarity)
- Mus musculus (Mouse): Ptgs2, Prostaglandin G/H synthase 2 (Q05769; physiological direction left-to-right; by similarity)
- Neogale vison (American mink) (Mustela vison): PTGS2, Prostaglandin G/H synthase 2 (O62725; physiological direction left-to-right; by similarity)
- Oryctolagus cuniculus (Rabbit): PTGS2, Prostaglandin G/H synthase 2 (O02768; physiological direction left-to-right; by similarity)
- Ovis aries (Sheep): PTGS2, Prostaglandin G/H synthase 2 (P79208; physiological direction left-to-right; by similarity)
- Rattus norvegicus (Rat): Ptgs2, Prostaglandin G/H synthase 2 (P35355; physiological direction left-to-right; by similarity)

Literature: PMID:22442685, PMID:20347284, PMID:11939906

These participants make up RHEA:50432: prostaglandin G1 + AH2 = prostaglandin H1 + A + H2O
